methylenediurea aminohydrolase
KEGG reaction R05169

[Equation]
Methylenediurea + 2 H2O <=> N-(Hydroxymethyl)urea + CO2 + 2 Ammonia

[Compounds]
  H2O (C00001, H2O)
  CO2 (C00011, CO2)
  Ammonia (C00014, NH3)
  Methylenediurea (C06381, C3H8N4O2)
  N-(Hydroxymethyl)urea (C06384, C2H6N2O2)

[Substrate-product pairs]
  Methylenediurea / N-(Hydroxymethyl)urea (RC01286)

[Enzymes]
  Transferred to (EC 3.5.3.21)

[Cross-references]
  RHEA: 15932
